Reaction: C90 Medium chain length aliphatic Polyhydroxyalkanoate + H2O = Pre existent Polyhydroxyalkanoate granule + 3 hydroxynonanoic acid
Not balanced or not checked.
Compounds:
- C90 Medium chain length aliphatic Polyhydroxyalkanoate (MNXM1092056; biggM:C90aPHA)
- H2O (WATER; mnx:WATER), H2O, charge 0, SMILES [H]O[H]
- Pre existent Polyhydroxyalkanoate granule (MNXM1092425; biggM:PHAg)
- 3 hydroxynonanoic acid (MNXM1092448; biggM:R_3hnonaa)

The same reaction in each source database:
- BiGG: H+ + Pre existent Polyhydroxyalkanoate granule + 3 hydroxynonanoic acid = H2O H2O + C90 Medium chain length aliphatic Polyhydroxyalkanoate

Names: Poly 3 hydroxyalkanoate depolymerase C90

Source identifiers: BiGG PHADPC90
MetaNetX MNXR160596
